Glycan: (Gal)4 (Glc)1
KEGG glycan G06395

## Properties
  Mass: 828.7
  Composition: (Gal)4 (Glc)1

## Cross-references
  CCSD
  GlyTouCan: G53082DJ
  JCGGDB: JCGG-STR029973
